Cfh PMID:26149919
GO-CAM causal activity model. Organism: Mus musculus.
Gene products: Cfh, Hspd1

Steps, upstream to downstream:
1. activity of Cfh [PMID 26149919]
   is causally upstream of or within step 2 (mitochondrial gene expression) [PMID 26149919]

2. mitochondrial gene expression
   input: Hspd1 [PMID 26149919]

3. activity of Cfh [PMID 26149919]
   is causally upstream of or within ATP metabolic process [PMID 26149919]

4. activity of Cfh [PMID 26149919]
   is causally upstream of or within photoreceptor cell differentiation [PMID 26149919] (mutants defective in photoreceptor differentiation)

5. activity of Cfh [PMID 26149919]
   is causally upstream of or within inflammatory response [PMID 26149919]